Kinetic measurements of one enzymatic reaction
Homo sapiens: caspase-3 (EC 3.4.22.56), CASP9 (P55211), CASP3 (P42574). Source: Mathematical modeling identifies inhibitors of apoptosis as mediators of positive feedback and bistability (PMID 16978046).
  forward direction

Reaction: Caspase-9 + Caspase-3 cleaved <-> Caspase-3 cleaved + Caspase-9 cleaved (SABIO-RK)